TGF‐B signaling pathway
Viruses as key modulators of the TGF‐β pathway; a double‐edged sword involved in cancer. Habibollah Mirzaei, et al. Rev Med Virol. 2018 Mar;28(2):e1967. PMC7169117, F1

An overview of the TGF‐β signaling pathway

Candidate Homo sapiens genes, from OCR of the figure and alias matching: TGFBR1, SMAD2, SMAD3, SMAD4, TF
Candidate Mus musculus genes, from OCR of the figure and alias matching: Tgfbr2, Tgfbr1, Smad2, Smad3, Smad4
